Pathway figure: Plausible Pathway for the Functionalization–Oxycyclization Sequence
Paper: PMC10242750
